sodium arsenite
Cyprinus carpio, Comparative Toxicogenomics Database, MeSH C017947

Sodium arsenite results in decreased activity of protein:
- GSR (PMID 19632019)
